Core-Protein-L-Ser-Xyl (cpd26752) in ModelSEED biochemistry

formula C8H14NO6R2, charge 1; SMILES *[NH2+][C@@H](CO[C@@H]1OC[C@@H](O)[C@H](O)[C@H]1O)C(*)=O

Synonyms: O(3)-(beta-D-xylosyl)-L-serine residue; O-beta-D-xylosyl-[core protein]; a 3-O-(beta-D-xylosyl)-L-seryl-[protein]; a [protein with EGF-like domain]-3-O-(beta-D-xylosyl)-L-serine; a core protein L-serine-beta-D-xylose; protein O-D-xyloside

MetaCyc Core-Protein-L-Ser-Xyl, EGF-Prot-Xyl-L-Serine; ChEBI 132085

Formed in:
- UDP-xylose + Core-Protein-L-Serine <=> UDP + H+ + Core-Protein-L-Ser-Xyl (rxn17619, EC 2.4.2.26)
- UDP-xylose + Protein-L-serines <=> UDP + H+ + Core-Protein-L-Ser-Xyl (rxn47722, EC 2.4.2.26)
- Protein-L-serines + CPD-175 <=> H+ + Core-Protein-L-Ser-Xyl + DOLICHOLP (rxn48548, EC 2.4.2.33)
- UDP-xylose + apo-ACP <=> UDP + H+ + Core-Protein-L-Ser-Xyl (rxn60469)
Consumed in:
- UDP-galactose + Core-Protein-L-Ser-Xyl <=> UDP + H+ + CPD-8202 (rxn17511, EC 2.4.1.133)
- Core-Protein-L-Ser-Xyl + UDP-D-galactopyranose <=> UDP + H+ + CPD-8202 (rxn42169, EC 2.4.1.133)